EC 3.5.3.18: dimethylargininase (BRENDA) (part 3 of 3)
Reaction: Nomega,Nomega'-dimethyl-L-arginine + H2O = Dimethylamine + L-citrulline

Wang, Y.; Hu, S.; Fast, W. A click chemistry mediated in vivo activity probe for dimethylarginine dimethylaminohydrolase (2009), J. Am. Chem. Soc., 131, 15096-15097.
Organisms: Homo sapiens
Inhibitors (-): N-(but-3-yn-1-yl)-2-chloroethanimidamide (click chemistry mediated in vivo activity probe that labels the active fraction of DDAH-1 in intact mammalian cells and that can be blocked by the presence of competitive reversible and irreversible inhibitors)
IC50: 0.35 mM for N-(but-3-yn-1-yl)-2-chloroethanimidamide (pH not specified in the publication, temperature not specified in the publication)
Variants: C274A (inactive and is not labeled by inhibitor N-(but-3-yn-1-yl)-2-chloroethanimidamide)
Cloning: isoform DDAH-1 bearing an N-terminal Myc-tag, expression in HEK 293T cells
Application: analysis (use of inhibitor N-(but-3-yn-1-yl)-2-chloroethanimidamide as a broad-specificity probe for labeling endogenous DDAH isoforms and enzymes with similar pharmacophores. Inhibitor labels the active fraction of DDAH-1 in intact mammalian cells and can be blocked by the presence of competitive reversible and irreversible inhibitors. Incorporation of the alkyne tag allows to derivatize with a variety of reagents after in vivo tagging)

Pope, A.J.; Karrupiah, K.; Kearns, P.N.; Xia, Y.; Cardounel, A.J. Role of dimethylarginine dimethylaminohydrolases in the regulation of endothelial nitric oxide production (2009), J. Biol. Chem., 284, 35338-35347.
Organisms: Bos taurus
Protein: DDAH1 (P56965), DDAH2 (Q3SX44) (DDAH1 (P56965): isoform DDAH-1; DDAH2 (Q3SX44): isoform DDAH-2)
Function: physiological function (overexpression of DDAH-1 increases endothelial nitric oxide by 24%. Small interfering RNA-mediated down-regulation of DDAH-1 reduces nitric oxide bioavailability by 27%. The reduction in nitric oxide production following DDAH-1 gene silencing is associated with a 48% reduction in L-Arg/asymmetric dimethylarginine and is partially restored with L-Arg supplementation); physiological function (overexpression of DDAH-2 increases endothelial nitric oxide by 18%. Small interfering RNA-mediated down-regulation of DDAH-2 reduces nitric oxide bioavailability by 57%. L-Arg and asymmetric dimethylarginine are unchanged in the DDAH-2-silenced cells, and L-Arg supplementation has no effect on nitric oxide)
Source tissue: endothelial cell (aortic endothelial cell)
Names used: DDAH-2

Li, J.; Wilson, A.; Gao, X.; Kuruba, R.; Liu, Y.; Poloyac, S.; Pitt, B.; Xie, W.; Li, S. Coordinated regulation of dimethylarginine dimethylaminohydrolase-1 and cationic amino acid transporter-1 by farnesoid X receptor in mouse liver and kidney and its implication in the control of blood levels of asymmetric dimethylarginine (2009), J. Pharmacol. Exp. Ther., 331, 234-243.
Organisms: Mus musculus
Expression: up-regulated (treatment of mice with farnesoid X receptor agonist 3-(2,6-dichlorophenyl)-4-(3'-carboxy-2-chlorostilben-4-yl)oxymethyl-5-isopropylisoxazole, i.e. GW4064, leads to increased expression of DDAH-1 and cationic amino acid transporter CAT-1 in both liver and kidney)
Source tissue: kidney; liver

Hu, X.; Atzler, D.; Xu, X.; Zhang, P.; Guo, H.; Lu, Z.; Fassett, J.; Schwedhelm, E.; Boeger, R.H.; Bache, R.J.; Chen, Y. Dimethylarginine dimethylaminohydrolase-1 is the critical enzyme for degrading the cardiovascular risk factor asymmetrical dimethylarginine (2011), Arterioscler. Thromb. Vasc. Biol., 31, 1540-1546.
Organisms: Mus musculus
Function: malfunction (plasma and tissue asymmetrical dimethylarginine (ADMA) and N-monomethyl-L-arginine (L-NMMA) levels in DDAH1-/- mice are several folds higher than in wild-type mice, but growth and development of these knockout mice are similar to wild-type. Although the expression of DDAH2 is unaffected, DDAH activity is undetectable in all tissues tested. Results indicate that DDAH1 is the critical enzyme for ADMA and L-NMMA degradation)
Names used: DDAH1; dimethylarginine dimethylaminohydrolase

Zhang, P.; Hu, X.; Xu, X.; Chen, Y.; Bache, R.J. Dimethylarginine dimethylaminohydrolase 1 modulates endothelial cell growth through nitric oxide and Akt (2011), Arterioscler. Thromb. Vasc. Biol., 31, 890-897.
Organisms: Homo sapiens, Mus musculus
Natural substrates and products: DDAH1 forms a protein complex with Ras [Homo sapiens]
Function: malfunction (DDAH1 knockout impairs endothelial sprouting from cultured aortic rings, and overexpression of constitutively active Akt or DDAH1 rescues endothelial sprouting in the aortic rings from these mice) [Mus musculus]; malfunction (using selective gene silencing of DDAH1 with small interfering RNA and overexpression of DDAH1 in HUVEC, it is shown that DDAH1 acts to promote endothelial cell proliferation, migration and tube formation both by Akt phosphorylation as well as through the traditional role of degrading ADMA. DDAH1 overexpression increases Ras activity) [Homo sapiens]
Names used: DDAH1 [Mus musculus, Homo sapiens]; dimethylarginine dimethylaminohydrolase [Mus musculus, Homo sapiens]

Cillero-Pastor, B.; Mateos, J.; Fernandez-Lopez, C.; Oreiro, N.; Ruiz-Romero, C.; Blanco, F.J. Dimethylarginine dimethylaminohydrolase 2, a newly identified mitochondrial protein modulating nitric oxide synthesis in normal human chondrocytes (2012), Arthritis Rheum., 64, 204-212.
Organisms: Homo sapiens
Inhibitors (-): homocysteine (inhibition of the expression of DDAH-2 reduces the NO production induced by IL-1beta)
Expression: up-regulated (DDAH-2 protein expression is higher in osteoarthritic cartilage than in normal cartilage); up-regulated (in chondrocyte mitochondria extracts, DDAH-2 expression is significantly increased after exposure to IL-1beta)
Localisation: mitochondrion (conventional immunofluorescence and confocal microscopy reveal the presence of DDAH-2 in the mitochondria of IL-1beta-stimulated chondrocytes. Blocking the translocation to mitochondria reduces the NO production induced by IL-1beta)
Source tissue: cartilage (DDAH-2 protein expression is higher in osteoarthritic cartilage than in normal cartilage); chondrocyte; knee (normal human chondrocytes are isolated from knee cartilage obtained)
Names used: DDAH-2; dimethylarginine dimethylaminohydrolase

Johnson, C.M.; Linsky, T.W.; Yoon, D.W.; Person, M.D.; Fast, W. Discovery of halopyridines as quiescent affinity labels: inactivation of dimethylarginine dimethylaminohydrolase (2011), J. Am. Chem. Soc., 133, 1553-1562.
Organisms: Pseudomonas aeruginosa
Inhibitors (-): 2-hydroxymethyl-4-chloropyridine (solution studies support an inactivation mechanismin in which the active site Asp66 residue stabilizes the pyridinium form of the inactivator, which has enhanced reactivity toward the active site Cys, resulting in covalent bond formation, loss of the halide, and irreversible inactivation)
Variants: C249S (the C249S mutant and D66N mutant are both incapable of forming a covalent adduct when incubated with 2-hydroxymethyl-4-chloropyridine); D244N (wild type and D244N DDAH variants both form covalent adducts upon incubation with 2-hydroxymethyl-4-chloropyridine, showing mass additions that are consistent with covalent attachment of one equivalent of hydroxymethylpyridine to each enzyme. These results also indicate that Asp244 is not essential for covalent modification to occur); D66N (the C249S mutant and D66N mutant are both incapable of forming a covalent adduct when incubated with 2-hydroxymethyl-4-chloropyridine); S248N (mutant is still capable of substrate turnover and is still inactivated by 2-hydroxymethyl-4-chloropyridine with a second order inactivation rate constant that is approximately 2fold less than wild type DDAH)
Crystal structure: A 2.18 A resolution X-ray crystal structure of the inactivated complex elucidates the orientation of the inactivator and its covalent attachment to the active site Cys
Names used: dimethylarginine dimethylaminohydrolase

Kotthaus, J.; Schade, D.; Kotthaus, J.; Clement, B. Designing modulators of dimethylarginine dimethylaminohydrolase (DDAH): a focus on selectivity over arginase (2012), J. Enzyme Inhib. Med. Chem., 27, 24-28.
Organisms: Homo sapiens
Substrates and products: N,N-dimethyl-L-arginine + H2O -> dimethylamine + L-citrulline
Inhibitors (-): (2S)-2-amino-5-(ethanimidoylamino)pentanoic acid; (2S)-2-amino-5-(N'-butylcarbamimidamido)pentanoic acid; (2S)-2-amino-5-(pent-4-enimidoylamino)pentanoic acid; (2S)-2-amino-5-(pentanimidoylamino)pentanoic acid; (2S)-2-amino-5-(propanimidoylamino)pentanoic acid; (2S)-2-amino-5-[(4E)-hex-4-enimidoylamino]pentanoic acid; (2S)-2-amino-5-[N'-(3,3,3-trifluoropropyl)carbamimidamido]pentanoic acid; (2S)-2-amino-5-[N'-(3-methoxypropyl)carbamimidamido]pentanoic acid; (2S)-2-amino-5-[N'-(4-amino-4-oxobutyl)carbamimidamido]pentanoic acid; (2S)-2-amino-5-[N'-(but-3-en-1-yl)carbamimidamido]pentanoic acid; (2S)-2-amino-5-[N'-(but-3-yn-1-yl)carbamimidamido]pentanoic acid; (2S)-2-amino-5-[N'-(nitromethyl)carbamimidamido]pentanoic acid; (2S)-2-amino-5-[N'-(pent-4-en-1-yl)carbamimidamido]pentanoic acid
Ki: 0.002 mM for (2S)-2-amino-5-(pent-4-enimidoylamino)pentanoic acid (pH 7.4, 37°C); 0.013 mM for (2S)-2-amino-5-[N'-(3-methoxypropyl)carbamimidamido]pentanoic acid (pH 7.4, 37°C, inhibitor is selective over NOS and over arginase); 0.017 mM for (2S)-2-amino-5-[N'-(but-3-yn-1-yl)carbamimidamido]pentanoic acid (pH 7.4, 37°C); 0.032 mM for (2S)-2-amino-5-(pentanimidoylamino)pentanoic acid (pH 7.4, 37°C); 0.036 mM for (2S)-2-amino-5-[(4E)-hex-4-enimidoylamino]pentanoic acid (pH 7.4, 37°C); 0.057 mM for (2S)-2-amino-5-[N'-(pent-4-en-1-yl)carbamimidamido]pentanoic acid (pH 7.4, 37°C); 0.058 mM for (2S)-2-amino-5-[N'-(but-3-en-1-yl)carbamimidamido]pentanoic acid (pH 7.4, 37°C); 0.09 mM for (2S)-2-amino-5-(N'-butylcarbamimidamido)pentanoic acid (pH 7.4, 37°C); 0.145 mM for (2S)-2-amino-5-(propanimidoylamino)pentanoic acid (pH 7.4, 37°C); 0.606 mM for (2S)-2-amino-5-[N'-(3,3,3-trifluoropropyl)carbamimidamido]pentanoic acid (pH 7.4, 37°C); 0.764 mM for (2S)-2-amino-5-[N'-(4-amino-4-oxobutyl)carbamimidamido]pentanoic acid (pH 7.4, 37°C); 1.155 mM for (2S)-2-amino-5-(ethanimidoylamino)pentanoic acid (pH 7.4, 37°C); 1.968 mM for (2S)-2-amino-5-[N'-(nitromethyl)carbamimidamido]pentanoic acid (pH 7.4, 37°C)
KM: 0.133 mM for N,N-dimethyl-L-arginine (pH 7.4, 37°C)
pH optimum: 7.4 (assay at)
Temperature optimum: 37 °C (assay at)
Cloning: human DDAH-1 is expressed in Escherichia coli BL21
Purification: using Ni-NTA-agarose
Names used: dimethylarginine dimethylaminohydrolase; hDDAH-1

Davids, M.; Richir, M.C.; Visser, M.; Ellger, B.; van den Berghe, G.; van Leeuwen, P.A.; Teerlink, T. Role of dimethylarginine dimethylaminohydrolase activity in regulation of tissue and plasma concentrations of asymmetric dimethylarginine in an animal model of prolonged critical illness (2012), Metab. Clin. Exp., 61, 482-490.
Organisms: Oryctolagus cuniculus
Function: physiological function (results from this animal model of prolonged critical illness show that DDAH activities in several organs in concert determine plasma levels of ADMA, confirming that DDAH is an important player in the regulation of circulatory ADMA)
Source tissue: heart; kidney (highest activity); liver; muscle (lowest activity in skeletal muscle)
Names used: DDAH; dimethylarginine dimethylaminohydrolase

Ghebremariam, Y.T.; Erlanson, D.A.; Cooke, J.P. A novel and potent inhibitor of dimethylarginine dimethylaminohydrolase: a modulator of cardiovascular nitric oxide (2014), J. Pharmacol. Exp. Ther., 348, 69-76.
Organisms: Homo sapiens
Protein: DDAH1 (O94760)
Natural substrates and products: Nomega,Nomega'-dimethyl-L-arginine + H2O -> dimethylamine + L-citrulline
Inhibitors (-): l-257; PD 404182 (i.e. 6H-6-imino-(2,3,4,5-tetrahydropyrimido)[1,2-c]-[1,3]benzothiazine, potent active-site competitive inhibitor, about 75% inhibition at 0.05 mM)
IC50: 0.009 mM for PD 404182 (at 37°C, pH not specified in the publication)
Names used: DDAH1; dimethylarginine dimethylaminohydrolase isoform 1

Sydow, K.; Schmitz, C.; von Leitner, E.C.; von Leitner, R.; Klinke, A.; Atzler, D.; Krebs, C.; Wieboldt, H.; Ehmke, H.; Schwedhelm, E.; Meinertz, T.; Blankenberg, S.; Boeger, R.H.; Magnus, T.; Baldus, S.; Wenzel, U. Dimethylarginine dimethylaminohydrolase1 is an organ-specific mediator of end organ damage in a murine model of hypertension (2012), PLoS ONE, 7, e48150.
Organisms: Homo sapiens
Protein: DDAH1 (O94760)
Natural substrates and products: Nomega,Nomega'-dimethyl-L-arginine + H2O -> dimethylamine + L-citrulline
Function: physiological function (human DDAH1 overexpression does not protect against hypertension-induced cardiac fibrosis and hypertrophy. In addition, the hypertension-induced impairment of the endothelium-dependent vasorelaxation of aortic segments ex vivo is not significantly attenuated by DDAH1 overexpression. However, human DDAH1 overexpressing mice display an attenuated hypertensive inflammatory response in renal tissue, resulting in less hypertensive renal injury)
Cloning: expressed in Mus musculus
Names used: DDAH1; dimethylarginine dimethylaminohydrolase1

Lambden, S.; Kelly, P.; Ahmetaj-Shala, B.; Wang, Z.; Lee, B.; Nandi, M.; Torondel, B.; Delahaye, M.; Dowsett, L.; Piper, S.; Tomlinson, J.; Caplin, B.; Colman, L.; Boruc, O.; Slaviero, A.; Zhao, L.; Oliver, E.; Khadayate, S.; Singer, M.; Arrigoni, F.; Leiper, J. Dimethylarginine dimethylaminohydrolase 2 regulates nitric oxide synthesis and hemodynamics and determines outcome in polymicrobial sepsis (2015), Arterioscler. Thromb. Vasc. Biol., 35, 1382-1392 .
Organisms: Mus musculus
Protein: Ddah2 (Q99LD8) (isoform Ddah2)
Function: physiological function (global knockout of Ddah2 results in elevated blood pressure during periods of activity and changes in vascular responsiveness mediated by changes in methylarginine concentration, and systemic nitric oxide concentrations. In a model of severe polymicrobial sepsis, Ddah2 knockout affects outcome. Monocyte-specific deletion of Ddah2 results in a similar pattern of increased severity to that seen in globally deficient animals)
Application: medicine (global knockout of Ddah2 results in elevated blood pressure during periods of activity and changes in vascular responsiveness mediated by changes in methylarginine concentration, and systemic nitric oxide concentrations. In a model of severe polymicrobial sepsis, Ddah2 knockout affects outcome. Monocyte-specific deletion of Ddah2 results in a similar pattern of increased severity to that seen in globally deficient animals)

Yuan, Q.; Hu, C.P.; Gong, Z.C.; Bai, Y.P.; Liu, S.Y.; Li, Y.J.; Jiang, J.L. Accelerated onset of senescence of endothelial progenitor cells in patients with type 2 diabetes mellitus role of dimethylarginine dimethylaminohydrolase 2 and asymmetric dimethylarginine (2015), Biochem. Biophys. Res. Commun., 458, 869-876 .
Organisms: Homo sapiens
Protein: DDAH2 (O95865)
Expression: up-regulated (resveratrol activates silent information regulator SIRT1 and inhibits upregulates the expression of DDAH2)
Application: medicine (in patients with type 2 diabetes mellitus, the percentage of senescent endothelial progenitor cells increases while the expression of DDAH2 decreases concomitantly with an increase in the plasma levels of asymmetric dimethylarginine. Exogenous application of asymmetric dimethylarginine accelerates the senescence of cultured endothelial progenitor cells in a dose-dependent manner, and overexpression of DDAH2 inhibits high glucose-induced endothelial progenitor cells senescence. Resveratrol (activating silent information regulator SIRT1) inhibits high glucose-induced endothelial progenitor cells senescence by upregulating the expression of DDAH2 and decreasing the levels of asymmetric dimethylarginine)
Names used: DDAH2; dimethylaminohydrolase

Dowsett, L.; Piper, S.; Slaviero, A.; Dufton, N.; Wang, Z.; Boruc, O.; Delahaye, M.; Colman, L.; Kalk, E.; Tomlinson, J.; Birdsey, G.; Randi, A.M.; Leiper, J. Endothelial dimethylarginine dimethylaminohydrolase 1 is an important regulator of angiogenesis but does not regulate vascular reactivity or hemodynamic homeostasis (2015), Circulation, 131, 2217-2225 .
Organisms: Mus musculus
Protein: Ddah1 (Q9CWS0) (isoform Ddah1)
Function: physiological function in mice specifically lacking Ddah1 expression in endothelial cells, plasma asymmetrical dimethylarginine level is unchanged, and cultured aortas release amounts of asymmetrical dimethylarginine to similar to controls. Vasoreactivity ex vivo and hemodynamics in vivo are unaltered in endothelial DDAH1 mutant mice, while angiogenic responses both ex vivo and in vivo are significantly impaired
Names used: DDAH1

Lundgren, B.; Bailey, F.; Moley, G.; Nomura, C. DdaR (PA1196) regulates expression of dimethylarginine dimethylaminohydrolase for the metabolism of methylarginines in Pseudomonas aeruginosa PAO1 (2017), J. Bacteriol., 199, e00001-17 .
Organisms: Pseudomonas aeruginosa
Protein: PA1195 (Q9I4E3)
Function: physiological function (Pseudomonas aeruginosa can utilize asymmetric dimethyl-L-arginine as a sole source of nitrogen but not carbon. Expression of the DdaH gene is induced in the presence of methylarginines, including NG-monomethyl-L-arginine and asymmetric dimethyl-L-arginine. Induction of the DdaH gene is achieved via the putative enhancer-binding protein PA1196 and the alternative sigma factor RpoN. Both PA1196 and RpoN are essential for the expression of the DdaH gene in response to methylarginines)
Expression: up-regulated (during growth on asymmetric dimethyl-L-arginine, induction of the DdaH gene is achieved via the putative enhancer-binding protein PA1196 and the alternative sigma factor RpoN. Both PA1196 and RpoN are essential for the expression of the DdaH gene in response to methylarginines)
Names used: PA1195

Chertow, J.H.; Alkaitis, M.S.; Nardone, G.; Ikeda, A.K.; Cunnington, A.J.; Okebe, J.; Ebonyi, A.O.; Njie, M.; Correa, S.; Jayasooriya, S.; Casals-Pascual, C.; Billker, O.; Conway, D.J.; Walther, M.; Ackerman, H. Plasmodium infection is associated with impaired hepatic dimethylarginine dimethylaminohydrolase activity and disruption of nitric oxide synthase inhibitor/substrate homeostasis (2015), PLoS Pathog., 11, e1005119 .
Organisms: Homo sapiens, Mus musculus
Protein: DDAH1 (O94760) (isoform Ddah1) [Homo sapiens]; Ddah1 (Q9CWS0) (isoform Ddah1) [Mus musculus]
Application: medicine (in a mouse model of severe malaria, Plasmodium berghei ANKA infection inactivates hepatic DDAH1 via a post-transcriptional mechanism as evidenced by stable mRNA transcript number, decreased DDAH1 protein concentration, decreased enzyme activity, elevated tissue asymmetric dimethylarginine, elevated asymmetric dimethylarginine/arginine ratio in plasma, and decreased whole blood nitrite concentration) [Mus musculus]; medicine (plasma asymmetric dimethylarginine/arginine ratios are elevated in children with acute severe malaria compared to 28-day follow-up values and compared to children with uncomplicated malaria or healthy children) [Homo sapiens]

Shiozawa, T.; Iyama, S.; Toshima, S.; Sakata, A.; Usui, S.; Minami, Y.; Sato, Y.; Hizawa, N.; Noguchi, M. Dimethylarginine dimethylaminohydrolase 2 promotes tumor angiogenesis in lung adenocarcinoma (2016), Virchows Arch., 468, 179-190 .
Organisms: Homo sapiens
Protein: DDAH2 (O95865)
Function: physiological function (DDAH2 increases expression of endothelial nitric oxide synthase (eNOS), inducing proliferation and capillary-like tube formation of vascular endothelial cells. eNOS shows higher expression in invasive adenocarcinoma than in adenocarcinoma in situ and normal lung, similarly to DDAH2)
Source tissue: adenocarcinoma cell; lung
Application: medicine (in lung adenocarcinoma, isoform DDAH2 is expressed in fibroblasts of stroma of malignancies, with higher expression in minimally invasive adenocarcinoma and invasive adenocarcinoma than in adenocarcinoma in situ. Tumors with high stromal expression of DDAH2 have a poorer prognosis than those without)